CD3D
Type: protein
Organism: Homo sapiens
Identifier: P04234
Protein name: T-cell surface glycoprotein CD3 delta chain

Curated causal relations that act on it:
1. LCK (Tyrosine-protein kinase Lck) up-regulates the activity of CD3D by phosphorylation.
  Evidence (PMID 2470098; Mus musculus, T-lymphocyte): Last, we demonstrate directly that members of the CD3 complex, including the gamma, delta, and epsilon chains, as well as a putative zeta subunit, can be phosphorylated at tyrosine residues by the CD4/CD8.p56lck complex.
2. AMFR (E3 ubiquitin-protein ligase AMFR) destabilizes CD3D by polyubiquitination.
  Evidence (PMID 11724934; Homo sapiens, HEK-293 cell): Gp78 specifically recruits MmUBC7, a ubiquitin-conjugating enzyme (E2) implicated in ER-associated degradation (ERAD), through a region distinct from the RING finger. gp78 can target itself for proteasomal degradation in a RING finger- and MmUBC7-dependent manner. Importantly, gp78 can also mediate degradation of CD3-delta, a well-characterized ERAD substrate.
3. TRIM13 (E3 ubiquitin-protein ligase TRIM13) destabilizes CD3D by polyubiquitination.
  Evidence (PMID 17314412; Homo sapiens, HEK-293 cell): RFP2, a gene frequently lost in various malignancies, encodes a protein with RING finger, B-box, and coiled-coil domains that belongs to the RBCC/TRIM family of proteins.Rfp2 Regulates the Stability of the ERAD Substrate CD3-δ. In summary, these experiments demonstrate that Rfp2 functions as a RING-dependent ERAD E3 ubiquitin ligase and regulates the degradation of the ER substrate, CD3-δ.